(8S)-3,7,9,13-tetrahydroxy-8-methylpentadec-4-enoyl-[SpnD polyketide synthase] (cpd48451) in ModelSEED biochemistry

formula C30H54N3O13PR2S, charge 0; SMILES *[NH2+][C@@H](COP(=O)([O-])OCC(C)(C)[C@@H](O)C(=O)NCCC(=O)NCCSC(=O)CC(O)/C=C/CC(O)[C@@H](C)C(O)CCCC(O)CC)C(*)=O

MetaCyc 3-7-9-13-Tetrahydroxy-8-methylpentadec-4-enoyl-SpnD

Formed in:
- NADPH + 2 H+ + Malonyl-CoA + (6S)-5,7,11-trihydroxy-6-methyl-tridec-2-enoyl-[SpnD polyketide synthase] <=> NADP + CoA + CO2 + (8S)-3,7,9,13-tetrahydroxy-8-methylpentadec-4-enoyl-[SpnD polyketide synthase] (rxn58085)
Consumed in:
- NADPH + 2 H+ + Malonyl-CoA + (8S)-3,7,9,13-tetrahydroxy-8-methylpentadec-4-enoyl-[SpnD polyketide synthase] <=> NADP + CoA + CO2 + (10S)-10-methyl-3,5,9,11,15-pentahydroxyheptadec-6-enoyl-[SpnD polyketide synthase] (rxn57469)